Lac Operon (PW000955)

Organism: Escherichia coli K-12 MG1655
Source: ECMDB

Proteins:
Beta-galactosidase (lacZ, b0344, P00722); DNA-directed RNA polymerase subunit alpha (rpoA, b3295, P0A7Z4); DNA-directed RNA polymerase subunit beta (rpoB, b3987, P0A8V2); DNA-directed RNA polymerase subunit beta' (rpoC, b3988, P0A8T7); Lactose permease (lacY, b0343, P02920); RNA polymerase sigma factor RpoD (rpoD, b3067, P00579); cAMP-activated global transcriptional regulator CRP (crp, b3357, P0ACJ8)

Metabolites:
Cyclic AMP; D-Glucose; alpha-Lactose